RAB4A (Homo sapiens): relations recorded in Comparative Toxicogenomics Database
Pathway Commons computed the links between genes from records about chemicals. Many just mean that two genes share a chemical or a treatment in the cited papers.

RAB4A has its state changed by AQP7 [PMID 11972053, 32406909]; AQP9 [PMID 11972053, 19341753, 32406909]; AS3MT [PMID 28537708, 32406909]; CTSL [PMID 23968587, 32406909]; GSTO1 [PMID 16930657, 32406909]; PNP [PMID 12928150, 19248796, 32406909]; SLCO1B1 [PMID 16479312, 32406909].
RAB4A is affected by 17beta-hydroxy-5alpha-androstan-3-one [PMID 29581250]; 4,4'-sulfonyldiphenol [PMID 31601247]; CGP 52608 [PMID 28238834]; Copper [PMID 20931265]; Lactic Acid [PMID 30851411]; N(alpha)-methyl-L-tryptophan [PMID 31054353]; N-methyl-4-phenylpyridinium [PMID 24810058]; aflatoxin B1 [PMID 27153756]; all-trans-retinoic acid [PMID 15498508]; arsenite(3-) [PMID 23974009, 32406909]; benzo[a]pyrene [PMID 27901495]; bisphenol A [PMID 22576693, 29275510, 31601247, 34947998]; caffeine [PMID 35688186]; copper(II) sulfate [PMID 19549813]; cyclosporin A [PMID 20106945]; disodium selenite [PMID 18514395]; fonofos [PMID 22847954]; fulvestrant [PMID 31601247]; ivermectin [PMID 32959892]; parathion [PMID 22847954]; selenomethylselenocysteine [PMID 18514395]; sunitinib [PMID 31533062]; tacrolimus hydrate [PMID 29380240]; tamibarotene [PMID 15498508]; terbufos [PMID 22847954].
RAB4A is affected by tert-butyl hydroperoxide [PMID 15336504]; thiosemicarbazone [PMID 20931265]; valproic acid [PMID 23179753, 29154799].
RAB4A is in a complex with G3BP1; RORA.